EC 3.1.1.59: juvenile-hormone esterase (BRENDA) (part 1 of 3)

De Kort, C.A.D.; Granger, N.A. Regulation of the juvenile hormone titer (1981), Ann. Rev. Entomol., 26, 1-28.
Organisms: Galleria mellonella, insecta, Lymantria dispar, Manduca sexta, Periplaneta brunnea, Samia cynthia, Sarcophaga bullata, Schistocerca nitens, Trichoplusia ni
Natural substrates and products: demethylates the insect juvenile hormones, JH1 and JH3, major role in regulation of juvenile hormone titer and may be necessary for the removal of all traces of juvenile hormone at periods critical to further development [insecta, Manduca sexta, Samia cynthia, Trichoplusia ni, Galleria mellonella, Periplaneta brunnea, Schistocerca nitens, Sarcophaga bullata, Lymantria dispar]
Substrates and products: juvenile hormone + H2O -> Juvenile hormone acid + methanol [insecta, Manduca sexta, Samia cynthia, Trichoplusia ni, Galleria mellonella, Periplaneta brunnea, Schistocerca nitens, Sarcophaga bullata, Lymantria dispar]; demethylates the insect juvenile hormones, JH1 and JH3, but does not hydrolyze the analogous ethyl or isopropyl esters [insecta, Manduca sexta, Samia cynthia, Trichoplusia ni, Galleria mellonella, Periplaneta brunnea, Schistocerca nitens, Sarcophaga bullata, Lymantria dispar]
Inhibitors (-): highly resistant to diisopropyl fluorophosphate [Galleria mellonella, insecta, Lymantria dispar, Manduca sexta, Periplaneta brunnea, Samia cynthia, Sarcophaga bullata, Schistocerca nitens]; Triton X-100 [Galleria mellonella, insecta, Lymantria dispar, Manduca sexta, Periplaneta brunnea, Samia cynthia, Sarcophaga bullata, Schistocerca nitens, Trichoplusia ni]
Source tissue: fat body [insecta, Manduca sexta, Samia cynthia, Trichoplusia ni, Galleria mellonella, Periplaneta brunnea, Schistocerca nitens, Sarcophaga bullata, Lymantria dispar]; hemolymph [insecta, Manduca sexta, Samia cynthia, Trichoplusia ni, Galleria mellonella, Periplaneta brunnea, Schistocerca nitens, Sarcophaga bullata, Lymantria dispar]

Mitsui, T.; Riddiford, L.M.; Bellamy, G. Metabolism of juvenile hormone by the epidermis of the tobacco hornworm, Manduca sexta (1979), Insect Biochem., 9, 637-643.
Organisms: Manduca sexta
Protein: tobacco hornworm
Natural substrates and products: likely to be involved in elimination of intracellular juvenile hormone from the target tissues in the preparation for metamorphosis
Substrates and products: juvenile hormone + H2O -> Juvenile hormone acid + methanol
Inhibitors (-): highly resistant to diisopropyl fluorophosphate
Source tissue: epidermis (dorsal abdominal epidermis of the last instar larvae)

Hammock, B.D.; Roe, R.M. Analysis of juvenile hormone esterase activity (1985), Methods Enzymol., 111, 487-494.
Organisms: Manduca sexta, Trichoplusia ni
Substrates and products: juvenile hormone + H2O -> Juvenile hormone acid + methanol [Manduca sexta, Trichoplusia ni]
Specific activity: assay procedure [Manduca sexta, Trichoplusia ni]
Temperature optimum: 30 °C (assay at) [Manduca sexta, Trichoplusia ni]

Shiotsuki, T.; Huang, T.L.; Uematsu, T.; Bonning, B.C.; Ward, V.K.; Hammock, B.D. Juvenile hormone esterase purified by affinity chromatography with 8-mercapto-1,1,1-trifluoro-2-octanone as a rationally designed ligand (1994), Protein Expr. Purif., 5, 296-306.
Organisms: Heliothis virescens
Protein: P12992 (recombinant enzyme secreted into the cell medium in a baculovirus expression system)
Source tissue: hemolymph
Purification: recombinant enzyme secreted into the cell medium in a baculovirus expression system, affinity chromatography with 8-mercapto-1,1,1-trifluoro-2-octanone

Valaitis, A.P. Characterization of hemolymph juvenile hormone esterase from Lymantria dispar (1991), Insect Biochem., 21, 583-595.
Organisms: Lymantria dispar
Substrates and products: juvenile hormone + H2O -> Juvenile hormone acid + methanol (juvenile hormone III); juvenile hormone III + H2O -> juvenile hormone III acid + methanol
Inhibitors (-): highly resistant to diisopropyl fluorophosphate; phenylmethylsulfonyl fluoride
KM: 0.00036 mM for juvenile hormone III (racemic, (10R,11S)-enantiomer of juvenile hormone II)
Molecular weight: 62000 Da (Lymantria dispar)

Abdel-Aal, Y.A.I.; Hanzlik, T.N.; Hammock, B.D.; Harshman, L.G.; Prestwich, G. Juvenile hormone esterases in two heliothines: kinetic, biochemical and immunogenic characterization (1988), Comp. Biochem. Physiol. B, 90, 117-124.
Organisms: Helicoverpa zea, Heliothis virescens
Protein: P12992 [Heliothis virescens]
Inhibitors (-): Alkylthiotrifluoropropanones [Helicoverpa zea, Heliothis virescens]
Source tissue: hemolymph [Heliothis virescens, Helicoverpa zea]

Rudnicka, M.; Jones, D. Characterization of homogeneous juvenile hormone esterase from larvae of Trichoplusia ni (1987), Insect Biochem., 17, 373-382.
Organisms: Trichoplusia ni
Substrates and products: juvenile hormone + H2O -> Juvenile hormone acid + methanol (juvenile hormone II); juvenile hormone II + H2O -> juvenile hormone II acid + methanol
KM: 0.00034 mM for juvenile hormone II (second value 0.0025 mM, enzyme in crude hemolymph); 0.00038 mM for Juvenile hormone (purified enzyme); 0.0025 mM for juvenile hormone II (second value 0.00034 mM, enzyme in crude hemolymph)
Source tissue: larva
Molecular weight: 66000 Da (Trichoplusia ni)

Abdel-Aal, Y.A.I.; Hammock, B.D. 3-Octylthio-1,1,1-trifluoro-2-propanone, a high affinity and slow binding inhibitor of juvenile hormone esterase from Trichoplusia ni (Huebner) (1985), Insect Biochem., 15, 111-122.
Organisms: Trichoplusia ni
Substrates and products: juvenile hormone + H2O -> Juvenile hormone acid + methanol (juvenile hormone III); juvenile hormone + H2O -> Juvenile hormone acid + methanol (juvenile hormone I); juvenile hormone I + H2O -> juvenile hormone I acid + methanol; juvenile hormone III + H2O -> juvenile hormone III acid + methanol
Inhibitors (-): 3-Octylthio-1,1,1-trifluoropropan-2-one (high affinity and slow binding inhibitor)
kcat: 0.323 s-1 for juvenile hormone III; 0.618 s-1 for juvenile hormone I
Source tissue: hemolymph

Rudnicka, M.; Kochman, M. Purification of the juvenile hormone esterase from the hemolymph of the wax moth Galleria mellonella (Lepidoptera) (1984), Insect Biochem., 14, 189-198.
Organisms: Galleria mellonella
Substrates and products: juvenile hormone + H2O -> Juvenile hormone acid + methanol (juvenile hormone I); juvenile hormone I + H2O -> juvenile hormone I acid + methanol
KM: 0.00021 mM for juvenile hormone I
Source tissue: hemolymph (of fully grown larvae)
pH optimum: 6.5-9.5 (juvenile hormone I)
pH stability: 6.5-8.5 (5°C, 14 h stable)
Thermal stability: 5 °C (pH 6.5-8.5, 14 h stable)
Storage: -20°C, stable for 2 months; 5°C, pH 6.5-8.5, 14 h stable
Purification: purified preparation reveals 2 distinct bands: the heavy band does not contain any detectable 1-naphthylacetate activity and is comprised of 3 closely positioned protein bands, the second band exhibits 1-naphthylacetate esterase activity in addition to juvenile hormone esterase activity

Sparks, T.C.; Rose, R.L. Inhibition and substrate specificity of the hemolymph juvenile hormone esterase of the cabbage looper, Trichoplusia ni (Huebner) (1983), Insect Biochem., 13, 633-640.
Organisms: Trichoplusia ni
Substrates and products: juvenile hormone + H2O -> Juvenile hormone acid + methanol (juvenile hormone III); juvenile hormone + H2O -> Juvenile hormone acid + methanol (juvenile hormone I); juvenile hormone I + H2O -> juvenile hormone I acid + methanol; juvenile hormone III + H2O -> juvenile hormone III acid + methanol; low activity with hydroprene and methoprene
Inhibitors (-): Juvenile hormone (juvenile hormone I, II or III); O,O-Dialkyl-O-4-nitrophenyl phosphates (O,O-dialkyl-O-4-nitrophenyl analog provides the greatest inhibition); O-Ethyl-S-phosphoramidothiolate (irreversible); ZR-448 (a methyl ester dienoate juvenoid, competitive)
KM: 0.00025 mM for juvenile hormone III; 0.0004 mM for juvenile hormone I

Mai, M.S.; Kramer, K.J. Properties of esterases from pharate pupal moulting fluid of the tobacco hornworm, Manduca sexta (1983), Comp. Biochem. Physiol. B, 74, 769-773.
Organisms: Manduca sexta
Substrates and products: juvenile hormone + H2O juvenile hormone III; products: Juvenile hormone acid + methanol
Source tissue: moulting fluid pharate pupae; pharate pupa moulting fluid

Yuhas, D.A.; Roe, R.M.; Sparks, T.C.; Hammond, A.M. Purification and kinetics of juvenile hormone esterase from the cabbage looper, Trichoplusia ni (Hubner) (1983), Insect Biochem., 13, 129-136.
Organisms: Trichoplusia ni
Substrates and products: juvenile hormone + H2O -> Juvenile hormone acid + methanol (juvenile hormone III); juvenile hormone + H2O -> Juvenile hormone acid + methanol (juvenile hormone I); juvenile hormone I + H2O -> juvenile hormone I acid + methanol; juvenile hormone III + H2O -> juvenile hormone III acid + methanol
KM: 0.000402 mM for juvenile hormone III; 0.00113 mM for juvenile hormone I
Source tissue: hemolymph
Subunits: monomer (1 * 48000, Trichoplusia ni, SDS-PAGE)
Molecular weight: 48000 Da (Trichoplusia ni, gel filtration, gel electrophoresis)
Stability: Unstable when exposed to charged environments of low enzyme concentration
Storage: stable in 40% sucrose for 5 months

Coudron, T.A.; Dunn, P.E.; Seballos, H.L.; Wharen, R.E.; Sanburg, L.L.; Law, J.H. Preparation of homogeneous juvenile hormone specific esterase from the hemolymph of the tobacco hornworm, Manduca sexta (1981), Insect Biochem., 11, 453-461.
Organisms: Manduca sexta
Source tissue: hemolymph

McCaleb, D.C.; Reddy, G.; Kumaran, A.K. Some properties of the hemolymph juvenile hormone esterases in Galleria mellonella larvae and Tenebrio molitor pupae (1980), Insect Biochem., 10, 273-277.
Organisms: Galleria mellonella, Tenebrio molitor
Substrates and products: juvenile hormone + H2O -> Juvenile hormone acid + methanol [Galleria mellonella]
Inhibitors (-): highly resistant to diisopropyl fluorophosphate [Galleria mellonella]; O-Ethyl-S-phosphoramidothiolate (Galleria mellonella enzyme inhibited, Tenebrio molitor enzyme not) [Galleria mellonella]; paraoxon [Galleria mellonella]
KM: 0.00179 mM for Juvenile hormone (Galleria mellonella) [Galleria mellonella]
Source tissue: hemolymph [Galleria mellonella]
Molecular weight: 60000 Da (Galleria mellonella) [Galleria mellonella]

Sparks, T.C.; Hammock, B.D. A comparison of the induced and naturally occurring juvenile hormone esterases from last instar larvae of Trichoplusia ni (1979), Insect Biochem., 9, 411-421.
Organisms: Trichoplusia ni
Substrates and products: juvenile hormone + H2O -> Juvenile hormone acid + methanol
Inhibitors (-): highly resistant to diisopropyl fluorophosphate (very little effect); O-Ethyl-S-phosphoramidothiolate; paraoxon
Source tissue: larva

Pratt, G.E. Inhibition of juvenile hormone carboxyesterase of locust hemolymph by organophosphates in vitro (1975), Insect Biochem., 5, 595-607.
Organisms: Schistocerca gregaria
Substrates and products: juvenile hormone + H2O -> Juvenile hormone acid + methanol (C16 juvenile hormone-23H)
Inhibitors (-): bis-(4-nitrophenyl) phosphate; dichlorvos; paraoxon; Tris-butylphosphorotrithiolate

Wozniak, M.; Jones, G.; Hiremath, S.; Jones, D. Biochemical and immunological properties of different electrophoretic forms of juvenile hormone esterase from Trichoplusia ni (Hubner) (1987), Biochim. Biophys. Acta, 926, 26-39.
Organisms: Trichoplusia ni
Specific activity: 0.179 µmol/min/mg
Source tissue: hemolymph (of larvae)
Storage: -70°C, stable

Hanzlik, T.N.; Hammock, B.D. Characterization of affinity-purified juvenile hormone esterase from Trichoplusia ni (1987), J. Biol. Chem., 28, 13584-13591.
Organisms: Trichoplusia ni
Substrates and products: 1-naphthyl acetate + H2O -> 1-naphthol + acetate (13% of the activity with juvenile hormone I); 1-Naphthyl methylcarbonate + H2O -> 1-Naphthol + methylcarbonate (6% of the activity with juvenile hormone I); 4-nitrophenyl acetate + H2O -> 4-nitrophenol + acetate (69% of the activity with juvenile hormone I, slightly more active than with juvenile hormone III); 4-Nitrophenyl methylcarbonate + H2O -> 4-Nitrophenol + methylcarbonate (5% of the activity with juvenile hormone I); juvenile hormone + H2O -> Juvenile hormone acid + methanol (juvenile hormone II); juvenile hormone + H2O -> Juvenile hormone acid + methanol (juvenile hormone III); juvenile hormone + H2O -> Juvenile hormone acid + methanol (juvenile hormone I)
Source tissue: hemolymph; larva (last larval instar)
Post-translational modification: glycoprotein
Subunits: monomer (1 * 64000, Trichoplusia ni, SDS-PAGE)
Molecular weight: 64000 Da (1 * 64000, Trichoplusia ni, SDS-PAGE); 65000 Da (Trichoplusia ni, gel filtration)

Hanzlik, T.N.; Abdel-Aal, Y.A.I.; Harshman, L.G.; Hammock, B.D. Isolation and sequencing of cDNA clones coding for juvenile hormone esterase from Heliothis virescens. Evidence for a catalytic mechanism for the serine carboxylesterases different from that of the serine proteases (1989), J. Biol. Chem., 264, 12419-12425.
Organisms: Heliothis virescens
Protein: P12992
Subunits: x * 61012, Heliothis virescens, deduced from nucleotide sequence
Molecular weight: 61012 Da (x * 61012, Heliothis virescens, deduced from nucleotide sequence)

Venkatesh, K.; Abdel-Aal, Y.A.I.; Armstrong, F.B.; Roe, R.M. Characterization of affinity-purified juvenile hormone esterase from the plasma of the tobacco hornworm, Manduca sexta (1990), J. Biol. Chem., 265, 21727-21732.
Organisms: Manduca sexta
Inhibitors (-): 3-Octylthio-1,1,1-trifluoropropan-2-one; 3-[(4'-Mercapto)butylthio]-1,1,1-trifluoropropan-2-one
Source tissue: larva (plasma of day 3 fifth instar larvae)
Subunits: monomer (1 * 66000, Manduca sexta, SDS-PAGE)
Molecular weight: 66000 Da (Manduca sexta, HPLC gel filtration)
Purification: affinity chromatography with the ligand 3-[(4'-mercapto)butylthio]-1,1,1-trifluoropropan-2-one

Jones, G.; Manczak, M.; Wozniak, M.; Ko'rrati, R. Characterization of two major isoforms of juvenile hormone esterase from Trichoplusia ni (Lepidoptera) (1993), Biochim. Biophys. Acta, 1161, 235-243.
Organisms: Trichoplusia ni
Post-translational modification: glycoprotein location of glycosylation site

McCutchen, B.F.; Uematsu, T.; Szekacs, A.; Huang, T.L.; Shiotsuki, T.; Lucas, A.; Hammock, B.D. Development of surrogate substrates for juvenile hormone esterase (1993), Arch. Biochem. Biophys., 307, 231-241.
Organisms: Spodoptera frugiperda
Substrates and products: effectiveness of thioester compounds as surrogate substrates
Inhibitors (-): Trifluoroketones
KM: of thioester compounds as surrogate substrates

Abdel-Aal, Y.A.I.; Hammock, B.D. Transition state analogs as ligands for affinity purification of juvenile hormone esterase (1986), Science, 233, 1073-1076.
Organisms: Bombyx mori, Helicoverpa zea, Manduca sexta, Trichoplusia ni, Heliothis virescens
Protein: P12992 [Heliothis virescens]
Natural substrates and products: likely to be involved in elimination of intracellular juvenile hormone from the target tissues in the preparation for metamorphosis [Bombyx mori, Manduca sexta, Trichoplusia ni, Heliothis virescens, Helicoverpa zea]
Inhibitors (-): 3-Substituted 1,1,1-trifluoropropanone sulfides [Bombyx mori, Helicoverpa zea, Heliothis virescens, Manduca sexta]; paraoxon (irreversible) [Bombyx mori, Helicoverpa zea, Heliothis virescens, Manduca sexta]; paraoxon [Trichoplusia ni]

Wozniak, M.; Jones, D. Immunochemical characterization of juvenile hormone esterase from different species of Lepidoptera (1987), Biochem. Biophys. Res. Commun., 144, 1281-1286.
Organisms: Hyphantria cunea, Spodoptera exigua, Trichoplusia ni
Organism: Isia isabella []

Abdel-Aal, Y.A.I.; Hammock, B.D. Apparent multiple catalytic sites involved in the ester hydrolysis of juvenile hormones by the hemolymph and by an affinity-purified esterase from Manduca sexta Johannson (Lepidoptera: Sphingidae) (1985), Arch. Biochem. Biophys., 243, 206-219.
Organisms: Manduca sexta
Inhibitors (-): 3-(4'-Butylphenylthio)-1,1,1-trifluoropropan-2-one; 3-Octylthio-1,1,1-trifluoropropan-2-one; highly resistant to diisopropyl fluorophosphate; iodoacetate; O-Ethyl-S-phosphoramidothiolate
Specific activity: 0.573 µmol/min/mg (juvenile hormone III)
Source tissue: hemolymph (of larvae)
Subunits: x * 65000, Manduca sexta, SDS-PAGE
Molecular weight: 65000 Da (x * 65000, Manduca sexta, SDS-PAGE)

Hammock, B.D.; Sparks, T.C. A rapid assay for insect juvenile hormone esterase activity (1977), Anal. Biochem., 82, 573-579.
Organisms: Trichoplusia ni
Specific activity (µmol/min/mg): rapid assay

Stauffer, C.; Shiotsuki, T.; Chan, W.; Hammock, B.D. Characterization of the esterase isoenzymes of Ips typographus (Coleoptera, Scolytidae) (1997), Arch. Insect Biochem. Physiol., 34, 203-221.
Organisms: Ips typographus, Tenebrio molitor
Natural substrates and products: juvenile hormone + H2O -> Juvenile hormone acid + methanol (JHE catabolizes juvenile hormone) [Ips typographus]
Substrates and products: alpha-naphthyl acetate + H2O -> alpha-naphthol + acetate [Tenebrio molitor]; alpha-naphthyl acetate + H2O -> alpha-naphthol + acetate (specific activities of several developmental stages) [Ips typographus]; juvenile hormone III + H2O -> juvenile hormone III acid + methanol (highest specific activity) [Tenebrio molitor]; juvenile hormone III + H2O -> juvenile hormone III acid + methanol (specific activities of several developmental stages, highest specific activity) [Ips typographus]; methyl hexylthio acetothioate + H2O -> ? (putative surrogate substrate for juvenile hormone) [Tenebrio molitor]; methyl hexylthio acetothioate + H2O -> ? (putative surrogate substrate for juvenile hormone, specific activities of several developmental stages) [Ips typographus]
Inhibitors (-): 3-octylthio-1,1,1-trifluoro-2-propanone (more inhibitory than 3-pentylthio-1,1,1-trifluoro-2-propanone and diisopropyl fluorophosphate, moderately potent inhibitor) [Ips typographus]; 3-octylthio-1,1,1-trifluoro-2-propanone (very potent inhibitor) [Tenebrio molitor]; 3-pentylthio-1,1,1-trifluoro-2-propanone (less inhibitory than 3-octylthio-1,1,1-trifluoro-2-propanone, more inhibitory than diisopropyl fluorophosphate) [Ips typographus, Tenebrio molitor]; diisopropyl fluorophosphate (less inhibitory than 3-octylthio-1,1,1-trifluoro-2-propanone and 3-pentylthio-1,1,1-trifluoro-2-propanone, poor inhibitor) [Ips typographus, Tenebrio molitor]; not inhibited by 1% Triton X-100, IC50-values for several inhibitors [Ips typographus]; IC50-values for several inhibitors [Tenebrio molitor]; O,O-diethyl-p-nitrophenyl phosphate (poor inhibitor) [Ips typographus, Tenebrio molitor]; Phenylmethylsulfonylfluoride (moderate inhibitor) [Ips typographus]; Phenylmethylsulfonylfluoride (weak inhibitor) [Tenebrio molitor]
Specific activity: specific activities of several developmental stages for the substrates juvenile hormone III, alpha-naphthyl acetate and methyl hexylthio acetothioate [Ips typographus]; 350 µmol/min/mg (purified JHE from pupa, pH 8, 30°C) [Tenebrio molitor]
Source tissue: adult (whole body) [Ips typographus]; larva (whole body) [Ips typographus]; developmental profile of JHE activity with different substrates [Ips typographus]; prepupa [Tenebrio molitor]; pupa (when induced by topical application of juvenile hormone III) [Ips typographus]; pupa (whole body) [Tenebrio molitor]
pH optimum: 8 (assay at) [Tenebrio molitor, Ips typographus]
Temperature optimum: 30 °C (assay at) [Tenebrio molitor, Ips typographus]
pI: 4.34 (isoelectric focusing) [Tenebrio molitor, Ips typographus]
Purification: from pupa, 49fold [Tenebrio molitor]
Names used: JHE [Tenebrio molitor, Ips typographus]

Vermunt, A.M.W.; Vermeesch, A.M.G.; de Kort, C.A.D. Purification and characterization of juvenile hormone esterase from hemolymph of the Colorado potato beetle (1997), Arch. Insect Biochem. Physiol., 35, 261-277.
Organisms: Leptinotarsa decemlineata
Natural substrates and products: juvenile hormone + H2O -> ? (juvenile hormone degradation)
Substrates and products: juvenile hormone III + H2O -> ? (racemic)
KM: 0.0014 mM for juvenile hormone III (pH 8, major enzyme form with pI 5.6); 0.0022 mM for juvenile hormone III (pH 8, minor enzyme form with pI 5.5)
kcat: 0.9 s-1 for juvenile hormone III (pH 8, major enzyme form with pI 5.6); 1.9 s-1 for juvenile hormone III (pH 8, minor enzyme form with pI 5.5)
Specific activity: specific activities of different developmental stages; 0.0124 µmol/min/mg (pH 8, fourth larval instar, at day 9 after molt); 0.0135 µmol/min/mg (pH 8, highest specific activity in the fourth larval instar, at day 3 after molt); 1.841 µmol/min/mg (pH 8, purified JHE from the fourth larval instar, at day 3 after molt)
Source tissue: hemolymph (of last larval instar, enzyme occurs mainly in the hemolymph, JHE activities of hemolymph from animals of different developmental stages)
Subunits: dimer (2 * 57000, major form with pI 5.6, the subunits are not linked by disulfide bridges, SDS-PAGE)
Molecular weight: 57000 Da (2 * 57000, major form with pI 5.6, the subunits are not linked by disulfide bridges, SDS-PAGE); 120000 Da (major form with pI 5.6, nondenaturing PAGE)
pH optimum: 8 (assay at)
pI: 5.5 (two enzyme forms, minor form, isoelectric focusing, pH-gradient of 4-6.5); 5.6-5.9 (two enzyme forms, major form, isoelectric focusing, pH-gradient of 4-6.5)
Purification: 147fold, from the fourth larval instar, at day 3 after molt
Names used: JHE

Zera, A.J.; Zeisset, M. Biochemical characterization of juvenile hormone esterases from lines selected for high or low enzyme activity in Gryllus assimilis (1996), Biochem. Genet., 34, 421-435.
Organisms: Gryllus assimilis
Protein: three pairs of high- and low-selected JHE activity lines, no multiple isozymes
Natural substrates and products: juvenile hormone + H2O -> ? (endocrine regulator, degrades and inactivates a key developmental and reproductive hormone, juvenile hormone)
Substrates and products: juvenile hormone III + H2O -> juvenile hormone III acid + methanol (racemic; product: juvenile hormone acid is the sole product)
Inhibitors (-): 3-octylthio-1,1,1-trifluoro-2-propanone (potent inhibitor, pI50: 7.3-7.8, high- and low-selected JHE activity lines); eserine (IC50: 3.9-4.2, high- and low-selected JHE activity lines); O,O-diisopropyl phosphofluoridate (pI50: 5-5.7, high- and low-selected JHE activity lines)
KM: Km-values for juvenile hormone III from lines selected for high or low JHE activity
Source tissue: hemolymph (day 4-7 of the 10-day last stadium)
pH optimum: 7.1 (assay at)
Temperature optimum: 30 °C (assay at)
Thermal stability: 60.4-61.8 °C (5 min, 50% loss of activity, high- and low-selected JHE activity lines)
Storage: storage on ice, 0.1 M phosphate buffer, pH 7.1, up to 3 weeks, stable
Names used: JHE

Hirashima, A.; Suetsugu, E.; Hirokado, S.; Kuwano, E.; Taniguchi, E.; Eto, M. Effect of octopamine on the activity of juvenile-hormone esterase in the silkworm Bombyx mori and the red flour beetle Tribolium freemani (1999), Gen. Comp. Endocrinol., 116, 373-381.
Organisms: Bombyx mori, Bombyx mori Shogetu-Shunrei, Tribolium freemani
Protein: hybrid-strain Shogetu-Shunrei [Bombyx mori, Bombyx mori Shogetu-Shunrei]
Substrates and products: juvenile hormone III + H2O -> juvenile hormone III acid + methanol [Bombyx mori, Tribolium freemani, Bombyx mori Shogetu-Shunrei]
Activators (+): 1-(4-chloro-2-methylphenyl)imidazolidine-2-thione (octopamine agonist, stimulates the pupation and JHE activity of larvae reared under crowded conditions, when topically applied, 0.05 mg) [Tribolium freemani]; 2-(4-chloro-2-methylphenylimino)oxazolidine (octopamine agonist, stimulates the pupation and JHE activity of larvae reared under crowded conditions, when topically applied, 0.05 mg) [Tribolium freemani]; chlordimeform (octopamine agonist, stimulates the pupation and JHE activity of larvae reared under crowded conditions, when topically applied, 0.01 mg) [Tribolium freemani]; octopamine (10 mM, activates JHE activity of newly ecdysed pupae) [Tribolium freemani]; octopamine (exogenous octopamine, 0.1 -10 mM, stimulates JHE activity of final instars at day 2) [Bombyx mori]
Inhibitors (-): chlorpromazine (octopamine antagonist, reduces JHE activity, when applied in diet at 10-100 ppm) [Bombyx mori]; gramine (octopamine antagonist, reduces JHE activity, when applied in diet at 10-100 ppm) [Bombyx mori]
Specific activity: JHE activity at various larval and pupal stadia [Bombyx mori, Tribolium freemani]
Source tissue: hemolymph (of fourth and fifth instars) [Bombyx mori]; larva (JHE activity at various larval and pupal stadia) [Tribolium freemani]; larva (JHE activity at various larval and pupal stadia, hemolymph of fourth and fifth instars, whole body of third instar) [Bombyx mori]; pupa (JHE activity at various larval and pupal stadia) [Bombyx mori, Tribolium freemani]
Temperature optimum: 30 °C (assay at) [Tribolium freemani]; 35 °C (assay at) [Bombyx mori]
Names used: JHE [Bombyx mori, Tribolium freemani]

Campbell, P.M.; Oakeshott, J.G.; Healy, M.J. Purification and kinetic characterisation of juvenile hormone esterase from Drosophila melanogaster (1998), Insect Biochem. Mol. Biol., 28, 501-515.
Organisms: Drosophila melanogaster
Natural substrates and products: juvenile hormone III + H2O -> ? (JHE is highly selective for JHIII and JHIII bisepoxide, both may be in vivo substrates); juvenile hormone III bisepoxide + H2O -> ? (JHE is highly selective for JHIII and JHIII bisepoxide, both may be in vivo substrates)
Substrates and products: alpha-naphthyl acetate + H2O -> ? (artificial substrate); juvenile hormone III + H2O -> ? (JHE is highly selective for JHIII and JHIII bisepoxide); juvenile hormone III bisepoxide + H2O -> ? (JHE is highly selective for JHIII and JHIII bisepoxide); structural features promoting substrate binding at the active site of JHE
Inhibitors (-): lipophorin might modulate juvenile hormone hydrolysis by competition for binding of juvenile hormone
KM: kinetic characterization; 0.000089 mM for juvenile hormone III; 0.12 mM for Alpha-naphthyl acetate
Source tissue: prepupa (JHE from the prepupal stage)
Purification: about 429fold
Names used: JHE

Nussbaumer, C.; Hinton, A.C.; Schopf, A.; Stradner, A.; Hammock, B.D. Isolation and characterization of juvenile hormone esterase from hemolymph of Lymantria dispar by affinity- and by anion-exchange chromatography (2000), Insect Biochem. Mol. Biol., 30, 307-314.
Organisms: Lymantria dispar
Substrates and products: juvenile hormone + H2O -> ?
Source tissue: hemolymph (of fifth instars)
Subunits: x * 50000, SDS-PAGE
Molecular weight: 50000 Da (x * 50000, SDS-PAGE)
pI: 5.1 (two isoelectric forms, isoelectric focusing); 5.3 (two isoelectric forms, isoelectric focusing)
Names used: JHE

Engelmann, F.; Mala, J. The interactions between juvenile hormone (JH), lipophorin, vitellogenin, and JH esterases in two cockroach species (2000), Insect Biochem. Mol. Biol., 30, 793-803.
Organisms: Rhyparobia maderae
Substrates and products: juvenile hormone + H2O -> ?; juvenile hormone III + H2O -> ? (high affinity for juvenile hormone III)
KM: kinetics; 0.00015 mM for Juvenile hormone (about)
kcat: 0.1 s-1 for Juvenile hormone (during vitellogenesis, kcat at ovulation time is 2-3times higher than earlier during vitellogenesis); 0.39 s-1 for Juvenile hormone (at ovulation time, kcat at ovulation time is 2-3times higher than earlier during vitellogenesis)
Source tissue: hemolymph
Names used: JHE

Kamita, S.G.; Hinton, A.C.; Wheelock, C.E.; Wogulis, M.D.; Wilson, D.K.; Wolf, N.M.; Stok, J.E.; Hock, B.; Hammock, B.D. Juvenile hormone (JH) esterase: why are you so JH specific? (2003), Insect Biochem. Mol. Biol., 33, 1261-1273.
Organisms: Heliothis virescens, Manduca sexta, Tenebrio molitor, Trichoplusia ni
Natural substrates and products: juvenile hormone + H2O -> Juvenile hormone acid + methanol [Tenebrio molitor, Manduca sexta, Trichoplusia ni, Heliothis virescens]
Substrates and products: alpha-naphthyl acetate + H2O -> alpha-naphthol + acetate [Trichoplusia ni]; alpha-naphthyl acetate + H2O -> alpha-naphthol + acetate (activity decreases with increasing the chain length of the alpha-naphthyl substrates from acetate to octanoate) [Manduca sexta]; alpha-naphthyl acetate + H2O -> alpha-naphthol + acetate (lower activity than with alpha-naphthyl propionate) [Tenebrio molitor, Heliothis virescens]; alpha-naphthyl butyrate + H2O -> alpha-naphthol + butyrate (activity decreases with increasing the chain length of the alpha-naphthyl substrates from acetate to octanoate) [Manduca sexta]; alpha-naphthyl butyrate + H2O -> alpha-naphthol + butyrate (activity decreases with increasing the chain length of the alpha-naphthyl substrates from propionate to octanoate) [Tenebrio molitor, Heliothis virescens]; alpha-naphthyl hexanoate + H2O -> alpha-naphthol + hexanoate (activity decreases with increasing the chain length of the alpha-naphthyl substrates from acetate to octanoate) [Manduca sexta]; alpha-naphthyl hexanoate + H2O -> alpha-naphthol + hexanoate (activity decreases with increasing the chain length of the alpha-naphthyl substrates from propionate to octanoate) [Tenebrio molitor, Heliothis virescens]; alpha-naphthyl octanoate + H2O -> alpha-naphthol + octanoate (activity decreases with increasing the chain length of the alpha-naphthyl substrates from acetate to octanoate) [Manduca sexta]; alpha-naphthyl octanoate + H2O -> alpha-naphthol + octanoate (activity decreases with increasing the chain length of the alpha-naphthyl substrates from propionate to octanoate) [Tenebrio molitor, Heliothis virescens]; alpha-naphthyl propionate + H2O -> alpha-naphthol + propionate (activity decreases with increasing the chain length of the alpha-naphthyl substrates from acetate to octanoate) [Manduca sexta]; alpha-naphthyl propionate + H2O -> alpha-naphthol + propionate (higher activity than with alpha-naphthyl acetate, activity decreases with increasing the chain length of the alpha-naphthyl substrates from propionate to octanoate) [Tenebrio molitor, Heliothis virescens]; juvenile hormone I + H2O -> juvenile hormone I acid + methanol [Tenebrio molitor, Manduca sexta, Heliothis virescens]; juvenile hormone III + H2O -> juvenile hormone III acid + methanol [Tenebrio molitor, Manduca sexta, Trichoplusia ni, Heliothis virescens]; p-nitrophenyl acetate + H2O -> p-nitrophenol + acetate [Trichoplusia ni]; p-nitrophenyl acetate + H2O -> p-nitrophenol + acetate (higher specific activity than for p-nitrophenyl valerate) [Tenebrio molitor, Manduca sexta, Heliothis virescens]; p-nitrophenyl valerate + H2O -> p-nitrophenol + valerate (lower specific activity than for p-nitrophenyl acetate) [Tenebrio molitor, Manduca sexta, Heliothis virescens]
Activators (+): acetone (activates even at higher concentrations) [Manduca sexta]; acetone (at low concentrations, slight activation) [Trichoplusia ni, Heliothis virescens]; ethanol (activates even at higher concentrations) [Manduca sexta]; Isopropanol (activates even at higher concentrations) [Manduca sexta]; Triton X-100 (activates at low concentrations) [Manduca sexta]; Triton X-100 (at low concentrations, slight activation) [Trichoplusia ni, Heliothis virescens]
Inhibitors (-): 1,1,1-trifluoro-3-decylsulfanyl-propan-2-one (IC50: 0.99 nM, juvenile hormone III hydrolysis) [Heliothis virescens]; 1,1,1-trifluoro-3-decylsulfanyl-propan-2-one (IC50: 2.8 nM, juvenile hormone III hydrolysis) [Manduca sexta]; 1,1,1-trifluoro-3-decylsulfanyl-propan-2-one (IC50: 3.6 nM, juvenile hormone III hydrolysis) [Tenebrio molitor]; 1,1,1-trifluoro-3-dodecylsulfanyl-propan-2-one (IC50: 2.2 nM, juvenile hormone III hydrolysis) [Heliothis virescens]; 1,1,1-trifluoro-3-dodecylsulfanyl-propan-2-one (IC50: 4.4 nM, juvenile hormone III hydrolysis) [Manduca sexta]; 1,1,1-trifluoro-3-dodecylsulfanyl-propan-2-one (IC50: 12 nM, juvenile hormone III hydrolysis) [Tenebrio molitor]; 1,1,1-trifluoro-3-hexylsulfanyl-propan-2-one (IC50: 1100 nM, juvenile hormone III hydrolysis) [Heliothis virescens]; 1,1,1-trifluoro-3-hexylsulfanyl-propan-2-one (IC50: 1700 nM, juvenile hormone III hydrolysis) [Manduca sexta]; 1,1,1-trifluoro-3-hexylsulfanyl-propan-2-one (IC50: 14 nM, juvenile hormone III hydrolysis) [Tenebrio molitor]; 1,1,1-trifluoro-3-octylsulfanyl-propan-2-one (IC50: 5.8 nM, juvenile hormone III hydrolysis) [Heliothis virescens]; 1,1,1-trifluoro-3-octylsulfanyl-propan-2-one (IC50: 9.1 nM, juvenile hormone III hydrolysis) [Manduca sexta]; 1,1,1-trifluoro-3-octylsulfanyl-propan-2-one (IC50: 4.6 nM, juvenile hormone III hydrolysis) [Tenebrio molitor]; 1,1,1-trifluoro-3-phenethylsulfanyl-propan-2-one (IC50: 75 nM, juvenile hormone III hydrolysis) [Heliothis virescens]; 1,1,1-trifluoro-3-phenethylsulfanyl-propan-2-one (IC50: 400 nM, juvenile hormone III hydrolysis) [Manduca sexta]; 1,1,1-trifluoro-3-phenethylsulfanyl-propan-2-one (IC50: 36 nM, juvenile hormone III hydrolysis) [Tenebrio molitor]; 1-octyl (1-(3,3,3-trifluoropropan-2,2-dihydroxy))sulfone (potent, specific inhibitor) [Trichoplusia ni]; trifluoromethylketone (with chain lengths of 8, 10 or 12 carbons, highly effective inhibitors) [Trichoplusia ni]; Triton X-100 (inhibits at low concentrations) [Tenebrio molitor]
IC50: 0.00000099 mM for 1,1,1-trifluoro-3-decylsulfanyl-propan-2-one (IC50: 0.99 nM, juvenile hormone III hydrolysis) [Heliothis virescens]; 0.0000022 mM for 1,1,1-trifluoro-3-dodecylsulfanyl-propan-2-one (IC50: 2.2 nM, juvenile hormone III hydrolysis) [Heliothis virescens]; 0.0000028 mM for 1,1,1-trifluoro-3-decylsulfanyl-propan-2-one (IC50: 2.8 nM, juvenile hormone III hydrolysis) [Manduca sexta]; 0.0000036 mM for 1,1,1-trifluoro-3-decylsulfanyl-propan-2-one (IC50: 3.6 nM, juvenile hormone III hydrolysis) [Tenebrio molitor]; 0.0000044 mM for 1,1,1-trifluoro-3-dodecylsulfanyl-propan-2-one (IC50: 4.4 nM, juvenile hormone III hydrolysis) [Manduca sexta]; 0.0000046 mM for 1,1,1-trifluoro-3-octylsulfanyl-propan-2-one (IC50: 4.6 nM, juvenile hormone III hydrolysis) [Tenebrio molitor]; 0.0000058 mM for 1,1,1-trifluoro-3-octylsulfanyl-propan-2-one (IC50: 5.8 nM, juvenile hormone III hydrolysis) [Heliothis virescens]; 0.0000091 mM for 1,1,1-trifluoro-3-octylsulfanyl-propan-2-one (IC50: 9.1 nM, juvenile hormone III hydrolysis) [Manduca sexta]; 0.000012 mM for 1,1,1-trifluoro-3-dodecylsulfanyl-propan-2-one (IC50: 12 nM, juvenile hormone III hydrolysis) [Tenebrio molitor]; 0.000014 mM for 1,1,1-trifluoro-3-hexylsulfanyl-propan-2-one (IC50: 14 nM, juvenile hormone III hydrolysis) [Tenebrio molitor]; 0.000036 mM for 1,1,1-trifluoro-3-phenethylsulfanyl-propan-2-one (IC50: 36 nM, juvenile hormone III hydrolysis) [Tenebrio molitor]; 0.000075 mM for 1,1,1-trifluoro-3-phenethylsulfanyl-propan-2-one (IC50: 75 nM, juvenile hormone III hydrolysis) [Heliothis virescens]; 0.0004 mM for 1,1,1-trifluoro-3-phenethylsulfanyl-propan-2-one (IC50: 400 nM, juvenile hormone III hydrolysis) [Manduca sexta]; 0.0011 mM for 1,1,1-trifluoro-3-hexylsulfanyl-propan-2-one (IC50: 1100 nM, juvenile hormone III hydrolysis) [Heliothis virescens]; 0.0017 mM for 1,1,1-trifluoro-3-hexylsulfanyl-propan-2-one (IC50: 1700 nM, juvenile hormone III hydrolysis) [Manduca sexta]
Specific activity: specific activities for several alpha-naphthyl and p-nitrophenyl substrates [Tenebrio molitor, Manduca sexta, Heliothis virescens]
Source tissue: hemolymph (of larvae at second day of the fifth instar) [Trichoplusia ni]; larva (second day of the fifth instar, hemolymph) [Trichoplusia ni]
Post-translational modification: glycoprotein (JHE is highly glycosylated) [Heliothis virescens]; no glycoprotein [Manduca sexta]
Temperature optimum: 30 °C (assay at) [Tenebrio molitor, Manduca sexta, Trichoplusia ni, Heliothis virescens]
Organic solvents: Acetone (stable in) [Trichoplusia ni]; Acetone (stable in, activates even at higher concentrations) [Manduca sexta]; Acetone (stable, even at higher concentrations) [Heliothis virescens]; Acetone (unstable, rapid decrease in activity at low concentrations) [Tenebrio molitor]; Ethanol (stable in, activates even at higher concentrations) [Manduca sexta]; Ethanol (stable, even at higher concentrations) [Heliothis virescens]; Ethanol (unstable, rapid decrease in activity at low concentrations) [Tenebrio molitor]; isopropanol (stable in, activates even at higher concentrations) [Manduca sexta]; isopropanol (stable, even at higher concentrations) [Heliothis virescens]; isopropanol (unstable, rapid decrease in activity at low concentrations) [Tenebrio molitor]; remarkably resistant to the addition of organic co-solvents and detergent [Manduca sexta]; Triton X-100 (stable in) [Trichoplusia ni]; Triton X-100 (stable in, activates at low concentrations) [Manduca sexta]; Triton X-100 (stable, even at higher concentrations) [Heliothis virescens]; Triton X-100 (unstable, rapid decrease in activity at low concentrations) [Tenebrio molitor]
Crystal structure: recombinant JHE, complexed with 1,1,1-trifluoro-3-octylsulfanyl-propan-2-one [Manduca sexta]
Cloning: expression in High 5 cells [Tenebrio molitor, Manduca sexta, Heliothis virescens]
Purification: recombinant JHE [Tenebrio molitor, Manduca sexta, Heliothis virescens]